Spermidine biosynthesis in Helicobacter pylori (strain ATCC 700392 / 26695) (Campylobacter pylori)

Class: Amine and polyamine biosynthesis

Sub-pathway: spermidine from putrescine
Step 1 of 1: Polyamine aminopropyltransferase, gene speE (HP_0832), UniProt O25503, EC 2.5.1.16
  S-adenosyl 3-(methylsulfanyl)propylamine + putrescine = S-methyl-5'-thioadenosine + spermidine + H(+) [RHEA:12721] PMID:16009566
  Regulation: Inhibited by methylglyoxal bis(cyclopentylamidinohydrazone)(MGBCP).
  Location: Cytoplasm
  Function: Involved in the cell growth and proliferation. Catalyzes the irreversible transfer of a propylamine group from the amino donor S-adenosylmethioninamine (decarboxy-AdoMet) to putrescine (1,4-diaminobutane) to yield spermidine. Spermidine cannot be used as an aminopropyl acceptor.
  Evidence for the pathway: by sequence model
